2-acetylbenzothiophene-S-oxide
Homo sapiens, Comparative Toxicogenomics Database, MeSH C527068

Interactions in context:
- 2-acetylbenzothiophene-S-oxide binds to and results in increased alkylation of ALB protein (PMID 17944539)
